SynGO synapse annotation of Kcnt1
Organism: Mus musculus
Type: Gene Ontology causal activity model
Rationale: Figure 2: in biochemical fractions prepared from mice forebrain, Slack (KCTN1) was enriched in PSD fractions. Staining was abolished in Slack knockout mice. Figure 2, 3: Infant Slack-/- show reduced NMDAR-mediated transmission and lack mGluR LTD. Figure 4: Slack-/- deficiency impairs dephosphorylation of GluA1 S845 after LTD induction. Figure 5: NMDAR-dependent LTD but not LTP is impaired in adult Slack-/-. Based on the known transmembrane topology of this protein, "integral component of ... membrane" term was selected.. Experimental description: M&M: "Subcellular fractionation was performed as described earlier [35]. Seven whole forebrains were pooled from P9 and 4-8 hippocampi from adult Slack+/+ or Slack-/- mice. " antibody: anti-Slack, NeuroMab, 75-051, mouse IgG1
Gene products: Kcnt1

Annotated activities:
1. activity of Kcnt1 [PMID 34664085]
   part of: regulation of postsynaptic membrane potential (occurs in forebrain) [PMID 34664085]